Benzo(a)pyrene
Clarias gariepinus, Comparative Toxicogenomics Database, MeSH D001564

Benzo(a)pyrene results in increased activity of protein:
- CYP1A1 (PMID 17077996)

Interactions in context:
- [Benzo(a)pyrene co-treated with Ethinyl Estradiol] results in increased activity of CYP1A1 protein (PMID 17077996)
- Ethinyl Estradiol inhibits the reaction [Benzo(a)pyrene results in increased activity of CYP1A1 protein] (PMID 17077996)
